Organism: Homo sapiens

Receptors in cell-cell communication lists:
SCTR (Secretin receptor): listed by Baccin 2019 (via LIANA), CellChatDB (via LIANA), CellChatDB v2, CellPhoneDB (via LIANA), CellPhoneDB v5, CellTalkDB, Cellinker (via LIANA), ConnectomeDB2025, Guide to Pharmacology (via LIANA), HPMR (via LIANA), LIANA consensus, LRdb, NicheNet v1, NicheNet v2, OmniPath ligrecextra, Pavlicev 2017, Qiao 2014, Ramilowski 2015, connectomeDB2020, iTALK; [this ligand] signalling; secreted signaling; KEGG: hsa04080; Signaling by Secretin; ligand-receptor; secreted ligand; literature supported; stimulation; PMID 7782300, 7612008, 8579602, 9440501, 9437714, 32811827, 33008599
VIPR1 (Vasoactive intestinal polypeptide receptor 1): listed by Baccin 2019 (via LIANA), CellPhoneDB (via LIANA), CellPhoneDB v5, CellTalkDB, ConnectomeDB2025, LIANA consensus, LRdb, NicheNet v1, NicheNet v2, OmniPath ligrecextra, Pavlicev 2017, Qiao 2014, Ramilowski 2015, connectomeDB2020, iTALK; Signaling by Secretin; ligand-receptor; secreted ligand; literature supported; PMID 12133828, 9437714
VIPR2 (Vasoactive intestinal polypeptide receptor 2): listed by Baccin 2019 (via LIANA), CellPhoneDB v5, CellTalkDB, LIANA consensus, LRdb, NicheNet v1, NicheNet v2, OmniPath ligrecextra, Pavlicev 2017, Ramilowski 2015, connectomeDB2020, iTALK; Signaling by Secretin; ligand-receptor; secreted ligand; literature supported; PMID 9437714
ADCYAP1R1 (Pituitary adenylate cyclase-activating polypeptide type I receptor): listed by CellTalkDB, LIANA consensus, LRdb, NicheNet v1, NicheNet v2, OmniPath ligrecextra; PMID 32196115
ADRB2 (Beta-2 adrenergic receptor): listed by CellTalkDB, LIANA consensus, LRdb, NicheNet v1, NicheNet v2, OmniPath ligrecextra; predicted; PMID 32196115
ADRB3 (Beta-3 adrenergic receptor): listed by CellTalkDB, LIANA consensus, LRdb, NicheNet v1, NicheNet v2, OmniPath ligrecextra; predicted; PMID 32196115
GPR20 (G protein-coupled receptor 20): listed by CellTalkDB, LIANA consensus, LRdb, NicheNet v1, NicheNet v2, OmniPath ligrecextra; predicted; PMID 32196115
GPR84 (G protein-coupled receptor 84): listed by CellTalkDB, LIANA consensus, LRdb, NicheNet v1, NicheNet v2, OmniPath ligrecextra; predicted; PMID 32196115
PTH1R (Parathyroid hormone/parathyroid hormone-related peptide receptor): listed by CellTalkDB, LIANA consensus, LRdb, NicheNet v1, NicheNet v2, OmniPath ligrecextra; predicted; PMID 32196115
RAMP2 (Receptor activity-modifying protein 2): listed by CellTalkDB, LIANA consensus, LRdb, NicheNet v1, NicheNet v2, OmniPath ligrecextra; predicted; PMID 32196115
RAMP3 (Receptor activity-modifying protein 3): listed by CellTalkDB, LIANA consensus, LRdb, NicheNet v1, NicheNet v2, OmniPath ligrecextra; predicted; PMID 32196115
TSHR (Thyrotropin receptor): listed by CellTalkDB, LIANA consensus, LRdb, NicheNet v1, NicheNet v2, OmniPath ligrecextra; predicted; PMID 32196115
ADORA2A (Adenosine receptor A2a): listed by NicheNet v1; predicted
ADORA2B (Adenosine receptor A2b): listed by NicheNet v1; predicted
ADRB1 (Beta-1 adrenergic receptor): listed by NicheNet v1; predicted
AVPR2 (Vasopressin V2 receptor): listed by NicheNet v1; predicted
CALCR (Calcitonin receptor): listed by NicheNet v1; predicted
CALCRL (Calcitonin gene-related peptide type 1 receptor): listed by NicheNet v1; predicted
CRHR1 (Corticotropin-releasing hormone receptor 1): listed by NicheNet v1; predicted
CRHR2 (Corticotropin-releasing hormone receptor 2): listed by NicheNet v1; predicted
DRD1 (Dopamine receptor D1): listed by NicheNet v1; predicted
DRD5 (Dopamine receptor D5): listed by NicheNet v1; predicted
FSHR (Follicle-stimulating hormone receptor): listed by NicheNet v1; predicted
GCGR (Glucagon receptor): listed by NicheNet v1; predicted
GHRHR (Growth hormone-releasing hormone receptor): listed by NicheNet v1; predicted
GIPR (Gastric inhibitory polypeptide receptor): listed by NicheNet v1; predicted
GLP1R (Glucagon-like peptide 1 receptor): listed by NicheNet v1; predicted
GLP2R (Glucagon-like peptide 2 receptor): listed by NicheNet v1; predicted
GPBAR1 (G protein-coupled bile acid receptor 1): listed by NicheNet v1; predicted
GPR15 (G protein-coupled receptor 15): listed by NicheNet v1; predicted
GPR150 (Probable G protein-coupled receptor 150): listed by NicheNet v1; predicted
GPR176 (G protein-coupled receptor 176): listed by NicheNet v1; predicted
GPR25 (C-X-C chemokine receptor GPR25): listed by NicheNet v1; predicted
GPR27 (Probable G protein-coupled receptor 27): listed by NicheNet v1; predicted
GPR45 (Probable G protein-coupled receptor 45): listed by NicheNet v1; predicted
GPR83 (G protein-coupled receptor 83): listed by NicheNet v1; predicted
HRH2 (Histamine H2 receptor): listed by NicheNet v1; predicted
HTR4 (5-hydroxytryptamine receptor 4): listed by NicheNet v1; predicted
HTR6 (5-hydroxytryptamine receptor 6): listed by NicheNet v1; predicted
HTR7 (5-hydroxytryptamine receptor 7): listed by NicheNet v1; predicted
LHCGR (Lutropin-choriogonadotropic hormone receptor): listed by NicheNet v1; predicted
MC1R (Melanocyte-stimulating hormone receptor): listed by NicheNet v1; predicted
MC2R (Adrenocorticotropic hormone receptor): listed by NicheNet v1; predicted
MC3R (Melanocortin receptor 3): listed by NicheNet v1; predicted
MC4R (Melanocortin receptor 4): listed by NicheNet v1; predicted
MC5R (Melanocortin receptor 5): listed by NicheNet v1; predicted
NPSR1 (Neuropeptide S receptor): listed by NicheNet v1; predicted
PTGDR (Prostaglandin D2 receptor): listed by NicheNet v1; predicted
PTGER2 (Prostaglandin E2 receptor EP2 subtype): listed by NicheNet v1; predicted
PTGER4 (Prostaglandin E2 receptor EP4 subtype): listed by NicheNet v1; predicted
PTGIR (Prostacyclin receptor): listed by NicheNet v1; predicted
PTH2R (Parathyroid hormone 2 receptor): listed by NicheNet v1; predicted
RAMP1 (Receptor activity-modifying protein 1): listed by NicheNet v1; predicted
RXFP1 (Relaxin receptor 1): listed by NicheNet v1; predicted
RXFP2 (Relaxin receptor 2): listed by NicheNet v1; predicted
TAAR1 (Trace amine-associated receptor 1): listed by NicheNet v1; predicted

Ligand: SCT
Protein name: Secretin